Anthocyanidin-3-O-sambubiosides (cpd36665) in ModelSEED biochemistry

formula C26H20O11R9, charge 1; SMILES *c1c(*)c(*)c(-c2[o+]c3c(*)c(*)c(*)c(*)c3cc2O[C@@H]2O[C@H](CO)[C@@H](O)[C@H](O)[C@H]2O[C@@H]2OC[C@@H](O)[C@H](O)[C@H]2O)c(*)c1*

Synonyms: an anthocyanidin-3-O-(beta-D-xylosyl-(1->2)-beta-D-glucoside)

MetaCyc Anthocyanidin-3-O-sambubiosides

Formed in:
- UDP-xylose + Anthocyanidin-3-O-beta-D-glucosides <=> UDP + H+ + Anthocyanidin-3-O-sambubiosides (rxn42017, EC 2.4.2.51)
Consumed in:
- UDP-glucose + Anthocyanidin-3-O-sambubiosides <=> UDP + Anthocyanidin-5-glucoside-3-sambubioside (rxn41296, EC 2.4.1.295)